Compound: (Z)-1-(L-Cysteinylglycine-S-yl)-N-hydroxy-2-phenylethane-1-imine
KEGG compound C21667

[Properties]
- Formula: C13H17N3O4S
- Exact mass: 311.0940
- Mol weight: 311.36

[Reactions]
- S-[(Z)-N-Hydroxy(phenyl)acetimidoyl]-L-glutathione + H2O <=> (Z)-1-(L-Cysteinylglycine-S-yl)-N-hydroxy-2-phenylethane-1-imine + L-Glutamate (R11795, EC 3.4.19.16)

[Pathways]
- Glucosinolate biosynthesis (map00966)
- Biosynthesis of secondary metabolites (map01110)

[Cross-references]
- PubChem: 350078244
